Reaction: Glycogen, structure 4 (glycogenin-1,6-{2[1,4-Glc], [1,4-Glc]}) (MNXM11716) + H2O (WATER) = Glycogen, structure 5 (glycogenin-2[1,4-Glc]) (MNXM11717) + D-glucose (MNXM1364061)
Not balanced or not checked.
Compounds:
- Glycogen, structure 4 (glycogenin-1,6-{2[1,4-Glc], [1,4-Glc]}) (MNXM11716; biggM:glygn4)
- H2O (WATER; mnx:WATER), H2O, charge 0, SMILES [H]O[H]
- Glycogen, structure 5 (glycogenin-2[1,4-Glc]) (MNXM11717; biggM:glygn5)
- D-glucose (MNXM1364061; chebi:4167), C6H12O6, charge 0, SMILES OC[C@H]1OC(O)[C@H](O)[C@@H](O)[C@@H]1O

The same reaction in each source database:
- BiGG: D-Glucose + Glycogen, structure 5 (glycogenin-2[1,4-Glc]) = H2O H2O + Glycogen, structure 4 (glycogenin-1,6-{2[1,4-Glc], [1,4-Glc]})

Names: Oligo-1,6-glucosidase (glygn4 -> glygn5), extracellular

Source identifiers: BiGG O16G1e
MetaNetX MNXR102083
